Target: EPS15
Organism: Homo sapiens
Identifier: P42566
Protein name: Epidermal growth factor receptor substrate 15

Regulation collected from pathway and interaction resources:
- EGFR (Epidermal growth factor receptor) activates EPS15 [BEL-Large-Corpus, HPRD, HPRD-phos, NetPath, PhosphoPoint, PhosphoSite, REACH, RLIMS-P, SIGNOR, SPIKE, Sparser, Wang, dbPTM, iPTMnet, phosphoELM; PMID 10953014, 17016520, 17389395, 9049247, 15951569, 19583965, 24269888, 25260758, 17145710, 19534553, 19690332]
- HGS (Hepatocyte growth factor-regulated tyrosine kinase substrate) acts on EPS15 [HINT, HPRD, Lit-BM-17, SPIKE, Sparser, Wang; PMID 10809762, 18362181, 10514494, 12551915, 15772161, 27008177, 25260758, 16713569]
- EGF (Pro-epidermal growth factor) activates EPS15 [Sparser, Wang; PMID 24269888, 25728925]
- EPS15L1 (Epidermal growth factor receptor substrate 15-like 1) activates EPS15 [HINT, Wang; PMID 33961781, 35271311]
- AP2A2+AP2B1+AP2M1+AP2S1 complex activates EPS15 [SIGNOR; PMID 15496985]
- ATM (Serine-protein kinase ATM) acts on EPS15 [SPIKE; PMID 17525332]
- MAPK14 (Mitogen-activated protein kinase 14) activates EPS15 [HPRD, PhosphoSite, SIGNOR, iPTMnet, phosphoELM; PMID 24269888]
- MYC (Myc proto-oncogene protein) inhibits EPS15 [SPIKE; PMID 17093053]
- PRKN (E3 ubiquitin-protein ligase parkin) activates (majority of sources) or inhibits EPS15 [SIGNOR; PMID 16862145]
- PTPN3 (Tyrosine-protein phosphatase non-receptor type 3) acts on EPS15 [DIP, HINT, IntAct, Reactome; PMID 25728925]
- USP9X (Ubiquitin carboxyl-terminal hydrolase 9X) inhibits EPS15 [SIGNOR; PMID 26748853]
- Signalling regulators without a cited paper, each activates EPS15: CBL, PPP3CA, PPP3CB, PPP3CC [Wang]; GAB2 [Cui2007, Wang]
- AR (Androgen receptor) regulates transcription of EPS15 [HTRIdb; PMID 20610535]
- E2F4 (Transcription factor E2F4) regulates transcription of EPS15 [HTRIdb; PMID 17531812]
- Small molecules without a cited paper, each acts on EPS15: 24821094, 5328940, 71226662 [CancerDrugsDB]
- Phosphorylation at Ser796 by MAPK14 [HPRD, PhosphoSite, SIGNOR, phosphoELM; PMID 24269888]
- Phosphorylation at Tyr849 by EGFR [BEL-Large-Corpus, HPRD, KEA, PhosphoSite, REACH, RLIMS-P, SIGNOR, Sparser, dbPTM, phosphoELM; PMID 10953014, 17016520, 17389395, 15951569, 19583965, 24269888, 25260758, 19534553, 19690332]
- Binding partners, no direction known: ABL1 [DOMINO, Lit-BM-17, SPIKE; PMID 17474147, 19380743]; AGFG1 [BioGRID, HINT, HPRD, IntAct, LMPID, SPIKE; PMID 11062555, 10613896, 9303539, 9446614, 9721102, 17145710]; AGFG2 [HPRD, LMPID; PMID 9303539]; AP2A1 [BioGRID, Cui2007, HINT, HPRD, MPPI, NetPath, SPIKE, Wang; PMID 8662627, 35271311, 9000562, 9049247]; AP2A2 [HINT, HPRD; PMID 10809762, 26822536, 35271311, 8662627, 9049247]; CRK [HINT, HPRD, Lit-BM-17, SPIKE; PMID 33961781, 7797522, 19380743, 16713569]; EPN2 [HPRD, LMPID; PMID 10567358]; EPS15 [BioGRID, HINT, HPRD, IntAct, Lit-BM-17, NetPath; PMID 9407139, 11381094, 9049247, 9182572, 12957285, 19380743]; FCHO2 [BioGRID, HINT, IntAct; PMID 21762413, 27237791, 35271311]; FYN [DOMINO, SPIKE; PMID 17474147]; ITSN1 [BioGRID, HINT, HPRD, Lit-BM-17; PMID 10064583, 32203420, 10922467, 22558309]; LAPTM5 [HPRD, SPIKE; PMID 15231748]; NCK1 [DOMINO, SPIKE; PMID 17474147]; NUMB [DOMINO, HINT, HPRD, IntAct, LMPID, SPIKE; PMID 9303539, 23211419, 37219487]; NUMBL [HPRD, LMPID, SPIKE; PMID 9303539, 16713569]; PICALM [HINT, LMPID; PMID 26496610, 35044719, 12807910]; REPS2 [Cui2007, HPRD, Lit-BM-17, Wang; PMID 10393179]; RNF11 [HPRD, Lit-BM-17, SPIKE; PMID 14755250, 23222715, 24377927, 17145710]; SGIP1 [HINT, Lit-BM-17; PMID 26822536, 27237791, 33961781]; SH3BP4 [HINT, IntAct; PMID 16325581, 35044719, 9303539]; SNAP91 [BioGRID, HINT, HPRD; PMID 12807910, 33961781]; SPART [HPRD, Lit-BM-17; PMID 16036216]; STAM2 [HPRD, SPIKE; PMID 12551915, 16713569]; STON2 [DOMINO, HINT, HPRD, IntAct, LMPID, Lit-BM-17, SPIKE; PMID 18200045, 11381094, 35044719, 37219487, 14726597, 19380743]; TFAP2A [BioGRID, HINT; PMID 9490719, 18524853]; UBQLN1 [DOMINO, HINT, HPRD, Lit-BM-17, SPIKE; PMID 17082820, 16159959, 18199683]

Intercellular roles and location: intracellular, plasma membrane
NetPath pathways: Epidermal growth factor receptor (EGFR)